# T-box(Tyr) regulon

Organism: Staphylococcus haemolyticus JCSC1435
Source: RegPrecise 3
Regulator type: RNA regulatory element
Size: 1 genes in 1 operons
Method: comparative genomics reconstruction; positions are relative to the first gene's start codon

Regulated operons:
Operon tyrS
  Element: TGGATAAGAGGACAA... at -278 (score 86.6)
  tyrS (SH1192): Tyrosyl-tRNA synthetase (EC 6.1.1.1)

Biological process: Amino acid metabolism
Effector: Tyr-tRNA
Regulator family: RF00230
Regulog: T-box(Tyr) - Staphylococcaceae
